# glucosylglycerol-phosphate synthase
KEGG ortholog K03692
EC: 2.4.1.213

Functional classification
- KEGG Orthology (KO) > Not Included in Pathway or Brite > Unclassified: metabolism > Enzymes with EC numbers
- Enzymes > 2. Transferases > 2.4  Glycosyltransferases > 2.4.1  Hexosyltransferases > 2.4.1.213  glucosylglycerol-phosphate synthase

Genes in model organisms
- Synechocystis sp. PCC 6803: otsA

Cross-references
- COG: COG0380
- GO: 0033828
- CAZy: GT20

References
- Marin K et al. The ggpS gene from Synechocystis sp. strain PCC 6803 encoding glucosyl-glycerol-phosphate synthase is involved in osmolyte synthesis. J Bacteriol 180:4843-9 (1998) PMID:9733686
